DNA (cytosine-5)-methyltransferase 1 (gene DNMT1, UniProt P26358, HMDBP05712, locus 19p13.2); also called CXXC-type zinc finger protein 9, DNA MTase HsaI, DNA methyltransferase HsaI, Dnmt1, M.HsaI, MCMT

Organism: Homo sapiens
EC: 2.1.1.37
Location: Nucleus
General function: Involved in DNA binding
Specific function: Methylates CpG residues. Preferentially methylates hemimethylated DNA. Associates with DNA replication sites in S phase maintaining the methylation pattern in the newly synthesized strand, that is essential for epigenetic inheritance. Associates with chromatin during G2 and M phases to maintain DNA methylation independently of replication. It is responsible for maintaining methylation patterns established in development. DNA methylation is coordinated with methylation of histones. Mediates transcriptional repression by direct binding to HDAC2. In association with DNMT3B and via the recruitment of CTCFL/BORIS, involved in activation of BAG1 gene expression by modulating dimethylation of promoter histone H3 at H3K4 and H3K9.
Domains: DNA_methylase (PF00145), zf-CXXC (PF02008), BAH (PF01426), DMAP_binding (PF06464), DNMT1-RFD (PF12047)

Reactions:
S-Adenosylmethionine + DNA = S-Adenosylhomocysteine + DNA containing 5-methylcytosine (experimental data)
S-Adenosylmethionine + DNA cytosine = S-Adenosylhomocysteine + DNA 5-methylcytosine (experimental data; R04858)

Associated metabolites:
Azacitidine (PMID 11752352, 15793220, 19589026, 14585280, 17612710, 12011120, 16341239, 11700387, 18627335, 20126405, 2443243); Procainamide (PMID 15188362, 15795105, 16230360, 2066944); Flucytosine (PMID 17139284, 17016423, 17897676, 8441637); Decitabine (PMID 11069027, 11259619, 11352938, 11688997, 12907443, 11752352, 20072836, 16015501, 18398832, 18425818, 17023173); S-Adenosylmethionine; S-Adenosylhomocysteine

Pathways:
Cystathionine Beta-Synthase Deficiency (SMP00177); Cysteine and methionine metabolism (map00270); Glycine N-methyltransferase Deficiency (SMP00222); Homocystinuria-megaloblastic anemia due to defect in cobalamin metabolism, cblG complementation type (SMP00570); Hypermethioninemia (SMP00341); Methionine Adenosyltransferase Deficiency (SMP00221); Methionine Metabolism (SMP00033); Methylenetetrahydrofolate Reductase Deficiency (MTHFRD) (SMP00340); S-Adenosylhomocysteine (SAH) Hydrolase Deficiency (SMP00214)

Gene Ontology:
Biological process: transcription, DNA-dependent; regulation of cell proliferation; positive regulation of gene expression; negative regulation of transcription from RNA polymerase II promoter; cellular response to amino acid stimulus; chromatin modification; negative regulation of histone H3-K9 methylation; positive regulation of histone H3-K4 methylation; gene silencing; maintenance of DNA methylation
Cellular component: nucleus; replication fork; centromeric heterochromatin
Component: organelle; membrane-bounded organelle; intracellular membrane-bounded organelle; nucleus
Function: ion binding; cation binding; metal ion binding; binding; catalytic activity; transition metal ion binding; zinc ion binding; transferase activity; protein binding; transcription factor binding; nucleic acid binding; dna binding; transferase activity, transferring one-carbon groups; methyltransferase activity; s-adenosylmethionine-dependent methyltransferase activity; dna (cytosine-5-)-methyltransferase activity
Molecular function: metal ion binding; zinc ion binding; RNA binding; DNA binding; DNA (cytosine-5-)-methyltransferase activity; methyl-CpG binding
Process: metabolic process; macromolecule metabolic process; cellular macromolecule metabolic process; dna metabolic process; dna modification; dna alkylation; dna methylation

References:
PMID 15489334, PMID 19608861, PMID 18669648, PMID 19690332, PMID 15302935, PMID 17081983, PMID 16916647, PMID 19413330, PMID 18083107, PMID 18220336, PMID 17287340, PMID 15057824, PMID 12145218, PMID 10325416, PMID 16357870, PMID 17200670, PMID 19450230, PMID 9302295, PMID 10947852, PMID 18413740, PMID 1594447, PMID 8940105, PMID 10449766, PMID 10753866, PMID 10888872, PMID 10888886, PMID 18754681, PMID 19173286